Reaction: NAD+ + 1,2-Dihydroxy-6-methylcyclohexa-3,5-dienecarboxylate <-> NADH + H+ + CO2 + 2,3-Dihydroxytoluene (SABIO-RK)